EC 3.2.1.40: alpha-L-rhamnosidase (BRENDA) (part 4 of 5)
Reaction: 4',5,7-trihydroxyflavanone 7-rhamnoglucoside + H2O = 4',5,7-trihydroxyflavanone 7-glucoside + alpha-L-rhamnose

Protein in Alternaria sp. L1: studied in [Xu 2016]
Substrates and products in Alternaria sp. L1: 4-nitrophenyl alpha-L-rhamnopyranoside + H2O -> 4-nitrophenol + alpha-L-rhamnopyranose [Xu 2016]
KM in Alternaria sp. L1: 0.69 mM for 4-nitrophenyl alpha-L-rhamnopyranoside (pH 6.5, 55°C, mutant enzyme Y316F) [Xu 2016]; 1.31 mM for 4-nitrophenyl alpha-L-rhamnopyranoside (pH 6.5, 55°C, mutant enzyme W261Y) [Xu 2016]; 1.47 mM for 4-nitrophenyl alpha-L-rhamnopyranoside (pH 6.5, 55°C, wild-type enzyme) [Xu 2016]; 2.01 mM for 4-nitrophenyl alpha-L-rhamnopyranoside (pH 6.5, 55°C, mutant enzyme Y302F) [Xu 2016]; 2.11 mM for 4-nitrophenyl alpha-L-rhamnopyranoside (pH 6.5, 55°C, mutant enzyme R548A) [Xu 2016]; 3.12 mM for 4-nitrophenyl alpha-L-rhamnopyranoside (pH 6.5, 55°C, mutant enzyme W555A) [Xu 2016]
kcat in Alternaria sp. L1: 0.0246 s-1 for 4-nitrophenyl alpha-L-rhamnopyranoside (pH 6.5, 55°C, mutant enzyme W261Y) [Xu 2016]; 0.0498 s-1 for 4-nitrophenyl alpha-L-rhamnopyranoside (pH 6.5, 55°C, mutant enzyme Y316F) [Xu 2016]; 0.16 s-1 for 4-nitrophenyl alpha-L-rhamnopyranoside (pH 6.5, 55°C, mutant enzyme W555A) [Xu 2016]; 0.55 s-1 for 4-nitrophenyl alpha-L-rhamnopyranoside (pH 6.5, 55°C, mutant enzyme Y302F) [Xu 2016]; 1.77 s-1 for 4-nitrophenyl alpha-L-rhamnopyranoside (pH 6.5, 55°C, mutant enzyme R548A) [Xu 2016]; 3.07 s-1 for 4-nitrophenyl alpha-L-rhamnopyranoside (pH 6.5, 55°C, wild-type enzyme) [Xu 2016]
kcat/KM in Alternaria sp. L1: 0.0188 mM-1 s-1 for 4-nitrophenyl alpha-L-rhamnopyranoside (pH 6.5, 55°C, mutant enzyme W261Y) [Xu 2016]; 0.0505 mM-1 s-1 for 4-nitrophenyl alpha-L-rhamnopyranoside (pH 6.5, 55°C, mutant enzyme W555A) [Xu 2016]; 0.0722 mM-1 s-1 for 4-nitrophenyl alpha-L-rhamnopyranoside (pH 6.5, 55°C, mutant enzyme Y316F) [Xu 2016]; 0.27 mM-1 s-1 for 4-nitrophenyl alpha-L-rhamnopyranoside (pH 6.5, 55°C, mutant enzyme Y302F) [Xu 2016]; 0.84 mM-1 s-1 for 4-nitrophenyl alpha-L-rhamnopyranoside (pH 6.5, 55°C, mutant enzyme R548A) [Xu 2016]; 2.09 mM-1 s-1 for 4-nitrophenyl alpha-L-rhamnopyranoside (pH 6.5, 55°C, wild-type enzyme) [Xu 2016]
Variants in Alternaria sp. L1: R548A (complete loss of reverse hydrolytic activity) [Xu 2016]; W261A (complete loss of reverse hydrolytic activity) [Xu 2016]; W261Y (mutant enzyme with improved product yield in synthesis of rhamnose-containing chemicals through reverse hydrolysis reaction with rhamnose as glycosyl donor. Reverse hydrolysis is accelerated with 43.7% in relative yield compared to the wild-type enzyme. Based on 3D structural modeling, it is supposed that the improved yield of mutant W261Y is due to the adjustment of the spatial position of the putative catalytic acid residue Asp257. Mutant W261Y also exhibits a shift in the pH-activity profile in hydrolysis reaction, indicating that introducing of a polar residue in the active site cavity may affect the catalysis behavior of the enzyme) [Xu 2016]; W555A (complete loss of reverse hydrolytic activity) [Xu 2016]; Y302F (mutant enzyme with improved product yield in synthesis of rhamnose-containing chemicals through reverse hydrolysis reaction with rhamnose as glycosyl donor. Reverse hydrolysis is accelerated with 33.3% in relative yield compared to the wild-type enzyme) [Xu 2016]; Y316F (mutant enzyme with improved product yield in synthesis of rhamnose-containing chemicals through reverse hydrolysis reaction with rhamnose as glycosyl donor. Reverse hydrolysis is accelerated with 19.8% in relative yield compared to the wild-type enzyme) [Xu 2016]
Cloning in Alternaria sp. L1: expression of wild-type enzyme and mutant enzymes in Pichia pastoris [Xu 2016]
Application in Alternaria sp. L1: synthesis (a wild-type alpha-L-rhamnosidase from Alternaria sp. L1 can synthesize rhamnose-containing chemicals through reverse hydrolysis reaction with inexpensive rhamnose as glycosyl donor) [Xu 2016]
Names used in Alternaria sp. L1: RhaL1 [Xu 2016]

Protein in Ogataea angusta: studied in [Yanai 2000]
Substrates and products in Ogataea angusta: 4-nitrophenyl beta-D-glucopyranoside + H2O -> 4-nitrophenol + D-glucopyranose (product: 2.1% of activity compared to p-nitrophenyl-alpha-L-rhamnopyranoside) [Yanai 2000]; hesperidin + H2O -> ? (34% of activity compared to naringin) [Yanai 2000]; muscat glycoside extract -> linalool + alpha-terpineol + citronellol + nerol + geraniol + ? [Yanai 2000]; naringin + H2O -> ? [Yanai 2000]; p-nitrophenyl-alpha-L-arabinofuranoside + H2O -> p-nitrophenol + alpha-L-arabinofuranose (product: 6.1% of activity compared to p-nitrophenyl-alpha-L-rhamnopyranoside) [Yanai 2000]; p-nitrophenyl-alpha-L-rhamnopyranoside + H2O -> p-nitrophenol + alpha-L-rhamnopyranose [Yanai 2000]; quercetin 3-alpha-L-rhamnopyranoside + H2O -> quercetin + L-rhamnose (31% of activity compared to naringin) [Yanai 2000]; rutin + H2O -> ? (63% of activity compared to naringin) [Yanai 2000]
Inhibitors (-) in Ogataea angusta: CuCl2 (1 mM, 11% residual activity) [Yanai 2000]; D-glucose (500 mM, 76% residual activity) [Yanai 2000]; ethanol (12% v/v, 20% inhibition) [Yanai 2000]; HgCl2 (1 mM, 11% residual activity) [Yanai 2000]; L-rhamnose (competitive) [Yanai 2000]; not inhibitory at 1 mM: EDTA, CaCl2, 2-mercaptoethanol [Yanai 2000]; p-chloromercuribenzoate (1 mM, 11% residual activity) [Yanai 2000]
Ki in Ogataea angusta: 2-5 mM for L-rhamnose (pH 6.5, 30°C) [Yanai 2000]
Localisation in Ogataea angusta: intracellular [Yanai 2000]
Subunits in Ogataea angusta: monomer (1 * 88000, SDS-PAGE) [Yanai 2000]; N-terminal sequence [Yanai 2000]
Molecular weight in Ogataea angusta: 88000 Da (1 * 88000, SDS-PAGE) [Yanai 2000]; 90000 Da (PAGE) [Yanai 2000]
pH optimum in Ogataea angusta: 6 [Yanai 2000]
Temperature optimum in Ogataea angusta: 40 °C [Yanai 2000]
pH stability in Ogataea angusta: 5-7 [Yanai 2000]
Thermal stability in Ogataea angusta: 30 °C (stable below) [Yanai 2000]
Application in Ogataea angusta: biotechnology (enzyme efficiently releases monoterpenols from an aroma precursor from muscat grape juice) [Yanai 2000]

Protein in Fusarium verticillioides: studied in [Kumar 2019]
Substrates and products in Fusarium verticillioides: 4-nitrophenyl alpha-L-rhamnopyranoside + H2O -> 4-nitrophenol + alpha-L-rhamnopyranose [Kumar 2019]; hesperidin + H2O -> hesperetin 7-O-beta-D-glucoside + alpha-L-rhamnose [Kumar 2019]; naringin + H2O -> beta-D-glucopyranosyl-2,3-dihydro-4',5,7-trihydroxyflavone + alpha-L-rhamnose [Kumar 2019]; rutin + H2O -> isoquercitrin + alpha-L-rhamnose [Kumar 2019]
KM in Fusarium verticillioides: 0.5 mM for 4-nitrophenyl alpha-L-rhamnopyranoside (pH 10.5 (0.2M sodium phosphate buffer), 50°C) [Kumar 2019]
kcat in Fusarium verticillioides: 15.6 s-1 for 4-nitrophenyl alpha-L-rhamnopyranoside (pH 10.5 (0.2M sodium phosphate buffer), 50°C) [Kumar 2019]
kcat/KM in Fusarium verticillioides: 31.2 mM-1 s-1 for 4-nitrophenyl alpha-L-rhamnopyranoside (pH 10.5 (0.2M sodium phosphate buffer), 50°C) [Kumar 2019]
Localisation in Fusarium verticillioides: extracellular [Kumar 2019]
Subunits in Fusarium verticillioides: x * 36000, SDS-PAGE [Kumar 2019]
Molecular weight in Fusarium verticillioides: 36000 Da (SDS-PAGE) [Kumar 2019]
pH optimum in Fusarium verticillioides: 9.5 (at 40°C) [Kumar 2019]; 10.5 (at 60°C) [Kumar 2019]
Temperature optimum in Fusarium verticillioides: 50 °C [Kumar 2019]
pH stability in Fusarium verticillioides: 9-10 (24 h, the enzyme is most stable between pH 9.0 and pH 10.0) [Kumar 2019]
Thermal stability in Fusarium verticillioides: 10 °C (1 h, 5% loss of activity) [Kumar 2019]; 20 °C (1 h, 20% loss of activity) [Kumar 2019]; 30 °C (1 h, 35% loss of activity) [Kumar 2019]; 40 °C (1 h, 60% loss of activity) [Kumar 2019]; 50 °C (1 h, 80% loss of activity) [Kumar 2019]; 60 °C (1 h, 90% loss of activity) [Kumar 2019]; 70 °C (1 h, complete loss of activity) [Kumar 2019]
Application in Fusarium verticillioides: food industry (the purified enzyme has potential for enhancement of wine aroma) [Kumar 2019]

Protein in Aspergillus luchuensis: studied in [Scaroni 2002]; Akrhm78 (A9ZT55) [Koseki 2008]
Substrates and products in Aspergillus luchuensis: p-nitrophenyl-alpha-L-rhamnopyranoside + H2O -> p-nitrophenol + alpha-L-rhamnopyranose [Scaroni 2002]; 4-nitrophenyl alpha-L-rhamnopyranoside + H2O -> 4-nitrophenol + alpha-L-rhamnose [Koseki 2008]; hesperidin + H2O -> hesperetin 7-glucoside + alpha-L-rhamnose (substrate naringin is preferred over hesperidin) [Koseki 2008]; enzyme is able to hydrolyze alpha-(1-2) amd alpha-(1-6) glycosidic bonds [Koseki 2008]; naringin + H2O -> 4',5,7-trihydroxyflavanone-7-beta-D-glucoside + L-rhamnose (substrate naringin is preferred over hesperidin) [Koseki 2008]
Specific activity in Aspergillus luchuensis: 17.9 µmol/min/mg (substrate 4-nitrophenyl alpha-L-rhamnopyranoside, pH 4.0, 40°C) [Koseki 2008]; 29.5 µmol/min/mg (substrate hesperidin, pH 4.0, 40°C) [Koseki 2008]; 85.3 µmol/min/mg (substrate naringin, pH 4.0, 40°C) [Koseki 2008]
Source tissue in Aspergillus luchuensis: culture fluid [Koseki 2008]
Post-translational modification in Aspergillus luchuensis: glycoprotein (degree of N-glycosylation about 22%, sequence contains 13 putative N-glycosylation sites) [Koseki 2008]
Subunits in Aspergillus luchuensis: x * 90000, SDS-PAGE, x * 68000, calculated [Koseki 2008]
Molecular weight in Aspergillus luchuensis: 68000 Da (x * 90000, SDS-PAGE, x * 68000, calculated) [Koseki 2008]; 90000 Da (x * 90000, SDS-PAGE, x * 68000, calculated) [Koseki 2008]
pH optimum in Aspergillus luchuensis: 4.5 [Scaroni 2002]; 4 [Koseki 2008]
Temperature optimum in Aspergillus luchuensis: 60 °C [Scaroni 2002]; 50 °C [Koseki 2008]
pI in Aspergillus luchuensis: 5.1 (calculated) [Koseki 2008]
Thermal stability in Aspergillus luchuensis: 60 °C (1 h, 80% residual activity) [Koseki 2008]; 72 °C (T50 value) [Koseki 2008]

Protein in Pseudoalteromonas sp.: isolate 005NJ [Orrillo 2007]; studied in [Mazzaferro 2008]
Substrates and products in Pseudoalteromonas sp.: p-nitrophenol-alpha-L-rhamnopyranoside + H2O -> p-nitrophenol + alpha-L-rhamnopyranose (assay reaction system to determine enzyme activity in psychrophile bacteria, at 25°C and at 5°C) [Orrillo 2007]; 4-nitrophenyl alpha-L-rhamnopyranoside + H2O -> 4-nitrophenol + alpha-L-rhamnose [Mazzaferro 2008]
Activators (+) in Pseudoalteromonas sp.: D-fructose (threefold activation) [Mazzaferro 2008]
Inhibitors (-) in Pseudoalteromonas sp.: ethanol (presence of 12% ethanol reveals a decreased activity of 48%) [Orrillo 2007]; D-glucose (IC50 value above 0.5 M) [Mazzaferro 2008]; D-ribose [Mazzaferro 2008]; L-fucose (IC50 value above 0.2 M) [Mazzaferro 2008]; L-rhamnose [Mazzaferro 2008]
IC50 in Pseudoalteromonas sp.: 20 mM for L-rhamnose (pH 7.8, 40°C) [Mazzaferro 2008]; 95 mM for D-ribose (pH 7.8, 40°C) [Mazzaferro 2008]; 200 mM for L-fucose (above, pH 7.8, 40°C) [Mazzaferro 2008]; 500 mM for D-glucose (above, pH 7.8, 40°C) [Mazzaferro 2008]
Specific activity in Pseudoalteromonas sp.: the isolate 005NJ retains 19% alpha-L-rhamnosidase activity at 7°C and 6% activity at 4°C, relative activity depends on carbon source, maximal specific activity obtained at concentrations of 0.5% (w/v) for L-rhamnose (967 U/mg) and apple pectin (382 U/mg) [Orrillo 2007]
Localisation in Pseudoalteromonas sp.: intracellular [Orrillo 2007]
Source tissue in Pseudoalteromonas sp.: culture fluid (different carbon sources tested) [Orrillo 2007]
pH optimum in Pseudoalteromonas sp.: 6 (estimated by activity assay) [Orrillo 2007]
Temperature optimum in Pseudoalteromonas sp.: 40 °C (estimated by activity assay, 6% activity retained at 4°C, half-life of 4 min at 50°C indicates thermo-sensitivity) [Orrillo 2007]
Temperature range in Pseudoalteromonas sp.: 4-40 °C (activity measured, 6% activity maintained at 4°C, thermo-inactivation above 50°C) [Orrillo 2007]
Names used in Pseudoalteromonas sp.: alpha-L-rhamnosidase [Orrillo 2007]

Protein in Acrostalagmus luteoalbus: studied in [Rojas 2011]
Substrates and products in Acrostalagmus luteoalbus: 4-nitrophenyl alpha-L-rhamnoside + H2O -> alpha-L-rhamnose + 4-nitrophenol [Rojas 2011]; hesperidin + H2O -> hesperetin 7-O-beta-D-glucoside + L-rhamnose [Rojas 2011]; enzyme is able to hydrolyze alpha-1,2- and alpha-1,6-linkages to beta-D-glucosides in addition to direct linkages from the L-rhamnose residue to the aglycon [Rojas 2011]; naringin + H2O -> 4',5,7-trihydroxyflavanone 7-O-beta-D-glucoside + L-rhamnose [Rojas 2011]; quercitrin + H2O -> quercetin + L-rhamnose [Rojas 2011]
Inhibitors (-) in Acrostalagmus luteoalbus: L-rhamnose (compeitive) [Rojas 2011]; neither divalent cations such as Ca2+, Mg2+, Mn2+, and Co2+ nor reducing agents such as 2-mercaptoethanol and dithiothreitol show effects on enzyme activtiy [Rojas 2011]; Zn2+ (0.2 mM, complete inhibition) [Rojas 2011]
Ki in Acrostalagmus luteoalbus: 4.7 mM for L-rhamnose (pH 9.5, 37°C) [Rojas 2011]
KM in Acrostalagmus luteoalbus: 3.38 mM for 4-nitrophenyl-alpha-L-rhamnoside (pH 8.0, 55°C) [Rojas 2011]
Specific activity in Acrostalagmus luteoalbus: 526 µmol/min/mg (pH 9.5, 37°C) [Rojas 2011]
Subunits in Acrostalagmus luteoalbus: x * 109000, SDS-PAGE [Rojas 2011]
Molecular weight in Acrostalagmus luteoalbus: 109000 Da (x * 109000, SDS-PAGE) [Rojas 2011]
pH optimum in Acrostalagmus luteoalbus: 8 [Rojas 2011]
Temperature optimum in Acrostalagmus luteoalbus: 55 °C [Rojas 2011]
pI in Acrostalagmus luteoalbus: 4.6 (isoelectric focusing) [Rojas 2011]
pH stability in Acrostalagmus luteoalbus: 7.5-9 (24 h, without substrate, 95% residual activity) [Rojas 2011]
Thermal stability in Acrostalagmus luteoalbus: 40 °C (stable up to 4 h) [Rojas 2011]; 55 °C (4 h, 81% residual activity) [Rojas 2011]
Purification in Acrostalagmus luteoalbus: from cells grown on rhamnose as sole carbon source [Rojas 2011]

Protein in Absidia sp. (in: Fungi): strain 90, FFDCL-90, and strain 39, FFDCL-39, isolated from traditional Chinese Koji [Yu 2004]
Natural substrates and products in Absidia sp. (in: Fungi): gypenoside-5 + H2O -> ginsenoside Rd + alpha-L-rhamnose [Yu 2004]
Substrates and products in Absidia sp. (in: Fungi): 20(S)-ginsenoside Rg2 + H2O -> 20(S)-ginsenoside Rh1 + alpha-L-rhamnose (low activity cleaving the alpha-1,2-linkage) [Yu 2004]; 4-nitrophenyl alpha-L-rhamnopyranoside + H2O -> 4-nitrophenol + alpha-L-rhamnose [Yu 2004]; gypenoside-5 + H2O -> ginsenoside Rd + alpha-L-rhamnose (cleavage of the alpha-1,6-linkage) [Yu 2004]
Metals and ions in Absidia sp. (in: Fungi): Ca2+ (activates 1.8fold at 10 mM) [Yu 2004]; Mg2+ (activates 2fold at 10 mM) [Yu 2004]; Zn2+ (activates 3fold at 10 mM) [Yu 2004]
Inhibitors (-) in Absidia sp. (in: Fungi): Cu2+ (activates 1.4fold at 20 mM, inhibits completely at 100 mM) [Yu 2004]; Fe3+ (activates 1.4fold at 10 mM, inhibits completely at 50 mM) [Yu 2004]
Specific activity in Absidia sp. (in: Fungi): 2.44 µmol/min/mg (purified enzyme) [Yu 2004]
pH optimum in Absidia sp. (in: Fungi): 5 [Yu 2004]
pH range in Absidia sp. (in: Fungi): 2-10 (40% of maximal activity at pH 4.0, 10% at pH 10.0) [Yu 2004]
Temperature optimum in Absidia sp. (in: Fungi): 50 °C [Yu 2004]
Temperature range in Absidia sp. (in: Fungi): 30-60 °C (55% of maximal activity at 30°C, 40% at 60°C) [Yu 2004]
pH stability in Absidia sp. (in: Fungi): 3-7 (purified enzyme, stable) [Yu 2004]
Purification in Absidia sp. (in: Fungi): native enzyme from strain FFDCL-90, by ammonium sulfate fractionation and ion exchange chromatography [Yu 2004]
Names used in Absidia sp. (in: Fungi): gypenoside-alpha-L-rhamnosidase [Yu 2004]; saponin-alpha-L-rhamnosidase [Yu 2004]

Protein in Bacillus sp. (in: Bacteria) GL1: GL1 [Hashimoto 1999]; Q93RE7, Q93RE8 (Q93RE7: ene rhaB, when grown on gellan medium, only this isoform is expressed; Q93RE8: gene rhaA) [Hashimoto 2003]; Q93RE7 (rhamnosidase B, RhaB) [Cui 2006, Cui 2007]
Natural substrates and products in Bacillus sp. (in: Bacteria) GL1: alpha-L-rhamnoside + H2O -> alpha-L-rhamnose + ? (alpha-L-rhamnose in glycolipids or glycosides) [Hashimoto 1999]; isozyme plays a crucial role in complete metabolism of gellan [Hashimoto 2003]; gellan + H2O -> alpha-L-rhamnose + ? (hydrolytic reaction, release of rhamnose from the disaccharide) [Cui 2006]
Substrates and products in Bacillus sp. (in: Bacteria) GL1: p-nitrophenyl alpha-L-rhamnoside + H2O -> p-nitrophenol + alpha-L-rhamnose [Hashimoto 1999]; rhamnosyl-glucose + H2O -> glucose + alpha-L-rhamnose (gellan as carbon-source) [Hashimoto 1999]; gellan + H2O -> L-rhamnose + ? [Hashimoto 2003]; naringin + H2O -> L-rhamnose + ? [Hashimoto 2003]; p-nitrophenyl-alpha-L-rhamnopyranoside + H2O -> p-nitrophenol + alpha-L-rhamnopyranose [Hashimoto 2003]; p-nitrophenyl-beta-D-fucopyranoside + H2O -> p-nitrophenol + beta-D-fucopyranose (product: 2.9% of activity compared to p-nitrophenyl-alpha-L-rhamnopyranoside) [Hashimoto 2003]; 4-nitrophenyl-alpha-L-rhamnopyranoside + H2O -> 4-nitrophenol + alpha-L-rhamnopyranose [Cui 2006]; gellan + H2O -> alpha-L-rhamnose + ? (release of rhamnose from the substrate, hydrolytic reaction) [Cui 2006]; gellan + H2O -> alpha-L-rhamnose + ? (release of rhamnose from the disaccharide, hydrolytic reaction; product: residues interacting with rhamnose that are crucial for enzyme catalysis and/or substrate binding identified by crystallization) [Cui 2007]; naringin + H2O -> 4',5,7-trihydroxyflavanone-7-beta-D-glucoside + alpha-L-rhamnose (bitter flavour source in fruit) [Cui 2007]; p-nitrophenyl-alpha-L-rhamnopyranoside + H2O -> p-nitrophenol + alpha-L-rhamnopyranose (assay reaction system to determine activity of wild-type and mutant enzymes) [Cui 2007]

Protein in Aspergillus flavus: synthesized by only a few members of the Aspergillus flavus group [Westlake 1963]; studied in [Scaroni 2002]
Natural substrates and products in Aspergillus flavus: quercitrin + H2O -> quercetin + L-rhamnose (quercitrin is identical with quercetin 3-L-rhamnoside, growth on quercitrin as carbon source) [Westlake 1963]
Substrates and products in Aspergillus flavus: myricitrin + H2O -> L-rhamnose + myricetin (myricitrin is identical with myricetin-3-L-rhamnoside) [Westlake 1963]; quercitrin + H2O -> quercetin + L-rhamnose (quercitrin is identical with quercetin-3-L-rhamnoside) [Westlake 1963]; robinin + H2O -> rhamnose + kaempferol-3-robinoside (robinin is identical with kaempferol-3-robinoside-7-rhamnoside) [Westlake 1963]; p-nitrophenyl-alpha-L-rhamnopyranoside + H2O -> p-nitrophenol + alpha-L-rhamnopyranose [Scaroni 2002]
Localisation in Aspergillus flavus: extracellular (78% of the total activity) [Westlake 1963]
Source tissue in Aspergillus flavus: culture medium [Westlake 1963]; mycelium [Westlake 1963]
pH optimum in Aspergillus flavus: 6.4 [Westlake 1963]; 6.5 [Scaroni 2002]
pH range in Aspergillus flavus: 4.5-8 [Westlake 1963]
Temperature optimum in Aspergillus flavus: 50 °C [Scaroni 2002]
Thermal stability in Aspergillus flavus: 35 °C (stable above) [Westlake 1963]
Storage in Aspergillus flavus: -17°C, several weeks, little loss of activity [Westlake 1963]

Protein in Fusobacterium sp.: isolated from human intestine [Park 2005]
Natural substrates and products in Fusobacterium sp.: quercitrin + H2O -> quercetin + L-rhamnose [Park 2005]
Substrates and products in Fusobacterium sp.: 4-nitrophenyl alpha-L-rhamnopyranoside + H2O -> 4-nitrophenol + alpha-L-rhamnose [Park 2005]
Inhibitors (-) in Fusobacterium sp.: 4-Chloromercuriphenylsulfonate (strong inhibition) [Park 2005]; Cu2+ (strong inhibition) [Park 2005]; L-rhamnose (strong product inhibition) [Park 2005]; Mn2+ (strong inhibition) [Park 2005]
KM in Fusobacterium sp.: 0.057 mM for 4-nitrophenyl alpha-L-rhamnopyranoside (pH 5.5-7.0) [Park 2005]; 0.077 mM for quercitrin (pH 5.5-7.0) [Park 2005]
Specific activity in Fusobacterium sp.: 2.89 µmol/min/mg (purified enzyme) [Park 2005]
Subunits in Fusobacterium sp.: tetramer (4 * 41000, SDS-PAGE) [Park 2005]
Molecular weight in Fusobacterium sp.: 41000 Da (4 * 41000, SDS-PAGE) [Park 2005]; 170000 Da (gel filtration) [Park 2005]
pH optimum in Fusobacterium sp.: 5.5-7 [Park 2005]
pI in Fusobacterium sp.: 5.2 [Park 2005]
Purification in Fusobacterium sp.: to homogeneity [Park 2005]

Protein in Fagopyrum esculentum: buckwheat [Bourbouze 1975, Bourbouze 1976]
Natural substrates and products in Fagopyrum esculentum: alpha-L-rhamnoside + H2O -> alpha-L-rhamnose + ? (alpha-L-rhamnose in glycolipids or glycosides) [Bourbouze 1975, Bourbouze 1976]
Substrates and products in Fagopyrum esculentum: 6-O-alpha-L-rhamnosyl-D-glucopyranose + H2O -> alpha-L-rhamnose + D-glucose (rutinose) [Bourbouze 1976]; p-nitrophenyl alpha-L-rhamnoside + H2O -> p-nitrophenol + alpha-L-rhamnose [Bourbouze 1976]; p-nitrophenyl-alpha-L-rhamnopyranoside + H2O -> p-nitrophenol + alpha-L-rhamnopyranose [Bourbouze 1976]
Inhibitors (-) in Fagopyrum esculentum: 6-deoxy-D-glucose (competitive) [Bourbouze 1976]; alpha-L-rhamnose (competitive) [Bourbouze 1976]; L-Lyxose (competitive) [Bourbouze 1976]; methyl-alpha-D-mannoside (competitive) [Bourbouze 1976]
KM in Fagopyrum esculentum: 0.33 mM for p-nitrophenyl-alpha-L-rhamnoside [Bourbouze 1976]; 2.2 mM for 6-O-alpha-L-rhamnosyl-D-glucopyranose [Bourbouze 1976]
Source tissue in Fagopyrum esculentum: seed [Bourbouze 1976]
Molecular weight in Fagopyrum esculentum: 70000 Da (disc gel electrophoresis, gel filtration) [Bourbouze 1976]
Purification in Fagopyrum esculentum: buckwheat, partial [Bourbouze 1975]; saracen corn [Bourbouze 1976]

Protein in Aspergillus nidulans: growth on L-rhamnose as sole carbon source [Manzanares 2000]
Substrates and products in Aspergillus nidulans: acts both on alpha-1,2- and on alpha-1,6-linkages [Manzanares 2000]; p-nitrophenyl-alpha-L-rhamnopyranoside + H2O -> p-nitrophenol + alpha-L-rhamnopyranose [Manzanares 2000]
Metals and ions in Aspergillus nidulans: Ca2+ (2 mM, stimulation by 14%) [Manzanares 2000]
Inhibitors (-) in Aspergillus nidulans: L-rhamnose (competitive) [Manzanares 2000]; Mg2+ (2 mM, 63% inhibition) [Manzanares 2000]
Specific activity in Aspergillus nidulans: 64.6 µmol/min/mg [Manzanares 2000]
Localisation in Aspergillus nidulans: extracellular (growth on L-rhamnose as sole carbon source) [Manzanares 2000]
Post-translational modification in Aspergillus nidulans: glycoprotein (about 7% carbohydrate content) [Manzanares 2000]
Subunits in Aspergillus nidulans: x * 102000, SDS-PAGE [Manzanares 2000]
Molecular weight in Aspergillus nidulans: 102000 Da (x * 102000, SDS-PAGE) [Manzanares 2000]
pH range in Aspergillus nidulans: 4.5-6 [Manzanares 2000]
Temperature optimum in Aspergillus nidulans: 60 °C [Manzanares 2000]
pI in Aspergillus nidulans: 5 (isoelectric focusing) [Manzanares 2000]

Protein in Turbo cornutus: marine gastropod [Kurosawa 1973]
Natural substrates and products in Turbo cornutus: alpha-L-rhamnoside + H2O -> alpha-L-rhamnose + ? (alpha-L-rhamnose in glycolipids or glycosides) [Kurosawa 1973]
Substrates and products in Turbo cornutus: p-nitrophenyl alpha-L-rhamnoside + H2O -> p-nitrophenol + alpha-L-rhamnose [Kurosawa 1973]; quercitrin + H2O -> quercetin + L-rhamnose (rhamnosidase T) [Kurosawa 1973]
Inhibitors (-) in Turbo cornutus: Cu2+ (slight) [Kurosawa 1973]; NaN3 [Kurosawa 1973]
KM in Turbo cornutus: 2 mM for p-nitrophenyl alpha-L-rhamnoside [Kurosawa 1973]
Specific activity in Turbo cornutus: 0.324 µmol/min/mg [Kurosawa 1973]
Source tissue in Turbo cornutus: liver [Kurosawa 1973]
pH optimum in Turbo cornutus: 2.8 [Kurosawa 1973]
pH range in Turbo cornutus: 2-5 [Kurosawa 1973]
Names used in Turbo cornutus: alpha-L-rhamnosidase T [Kurosawa 1973]

Protein in Aspergillus tubingensis: A0A1B2K4A7 [Li 2019]
Substrates and products in Aspergillus tubingensis: naringin + H2O -> beta-D-glucopyranosyl-2,3-dihydro-4',5,7-trihydroxyflavone + alpha-L-rhamnose (the enzyme shows a strong ability to hydrolyze naringin but scarcely acts on other substrates. It shows negligible activities on rutin, hesperidin, quercitrin, ginsenoside Rg2, myricitrin, saikosaponin C and 4-nitrophenyl-alpha-L-rhamnoside) [Li 2019]
Inhibitors (-) in Aspergillus tubingensis: Hg2+ (10 mM) [Li 2019]
KM in Aspergillus tubingensis: 0.47 mM for naringin (pH 4.0, 60°C) [Li 2019]
kcat in Aspergillus tubingensis: 48900 s-1 for naringin (pH 4.0, 60°C) [Li 2019]
Post-translational modification in Aspergillus tubingensis: glycoprotein (the enzyme is secreted in the glycosylated form, which contains approximately 14 kDa of glycosidic chain) [Li 2019]
Subunits in Aspergillus tubingensis: monomer (1 * 110000, SDS-PAGE) [Li 2019]
Molecular weight in Aspergillus tubingensis: 110000 Da (gel filtration) [Li 2019]
pH optimum in Aspergillus tubingensis: 4 [Li 2019]
Temperature optimum in Aspergillus tubingensis: 50-60 °C [Li 2019]
Cloning in Aspergillus tubingensis: expression in Pichia pastoris GS115 [Li 2019]
Application in Aspergillus tubingensis: food industry (the enzyme can efficiently remove naringin from pomelo juice without changing its aroma. It is desirable for debittering citrus juice thereby improving the quality of juice) [Li 2019]

Protein in Aspergillus niger JMU-TS528: R9W5L0 [Li 2018b, Li 2018c, Li 2016, Lei 2018]
Substrates and products in Aspergillus niger JMU-TS528: 4-nitrophenyl alpha-L-rhamnopyranoside + H2O -> 4-nitrophenol + alpha-L-rhamnopyranose [Li 2018b]; ginsenoside Rg2 + H2O -> ginsenoside Rh1 + alpha-L-rhamnose (low activity) [Li 2018b]; hesperidin + H2O -> hesperetin 7-O-beta-D-glucoside + alpha-L-rhamnose [Li 2018b]; naringin + H2O -> beta-D-glucopyranosyl-2,3-dihydro-4',5,7-trihydroxyflavone + alpha-L-rhamnose [Li 2018b, Li 2016]; rutin + H2O -> isoquercitrin + alpha-L-rhamnose [Li 2018b]; 4-nitrophenyl alpha-L-rhamnopyranoside + H2O -> 4-nitrophenol + alpha-L-rhamnopyranose (70.1% of the activity compared to naringin) [Li 2016]; hesperidin + H2O -> hesperetin 7-O-beta-D-glucoside + alpha-L-rhamnose (144.9% of the activity compared to naringin) [Li 2016]; the enzyme posseses broad substrate specificities by hydrolyzing alpha-1,2, alpha-1,3 alpha-1,4, and alpha-1,6 linkages to beta-D-glucosides [Li 2016]; rutin + H2O -> isoquercitrin + alpha-L-rhamnose (136.7% of the activity compared to naringin) [Li 2016]; naringin dihydrochalcone + H2O -> trilobatin + alpha-L-rhamnose [Lei 2018]

Protein in Dictyoglomus thermophilum: DICTH_0289 (B5YC64) [Guillotin 2019]
Substrates and products in Dictyoglomus thermophilum: 4-nitrophenyl alpha-L-rhamnopyranoside + H2O -> 4-nitrophenol + alpha-L-rhamnopyranose [Guillotin 2019]
KM in Dictyoglomus thermophilum: 0.054 mM for 4-nitrophenyl alpha-L-rhamnopyranoside (pH 5.0, 37°C) [Guillotin 2019]
kcat in Dictyoglomus thermophilum: 0.17 s-1 for 4-nitrophenyl alpha-L-rhamnopyranoside (pH 5.0, 37°C) [Guillotin 2019]
kcat/KM in Dictyoglomus thermophilum: 3.1 mM-1 s-1 for 4-nitrophenyl alpha-L-rhamnopyranoside (pH 5.0, 37°C) [Guillotin 2019]
Molecular weight in Dictyoglomus thermophilum: 106000 Da (calculated from sequence) [Guillotin 2019]
pH optimum in Dictyoglomus thermophilum: 5 [Guillotin 2019]
Temperature optimum in Dictyoglomus thermophilum: 95 °C [Guillotin 2019]
Temperature range in Dictyoglomus thermophilum: 37-90 °C (hydrolysis of 4-nitrophenyl-alpha-L-rhamnopyranoside at 37°C is catalyzed at 17% of the activity compared to that at 90°C) [Guillotin 2019]
Names used in Dictyoglomus thermophilum: DtRha [Guillotin 2019]

References:
[Kurosawa 1973] Kurosawa, Y.; Ikeda, K.; Egami, F. alpha-L-Rhamnosidases of the liver of Turbo cornutus and Aspergillus niger (1973), J. Biochem., 73, 31-37.
[Bourbouze 1975] Bourbouze, R.; Pratviel-Sosa, F.; Percheron, F. Rhamnodiastese et alpha-L-rhamnosidase de Fagopyrum esculentum (1975), Phytochemistry, 14, 1279-1282.
[Bourbouze 1976] Bourbouze, R.; Percheron, F.; Courtois, J.E. alpha-L-Rhamnosidase from Fagopyrum esculentum: purification and some properties (1976), Eur. J. Biochem., 63, 331-337.
[Hashimoto 1999] Hashimoto, W.; Nankai, H.; Sato, N.; Kawai, S.; Murata, K. Characterization of alpha-L-rhamnosidase of Bacillus sp. GL1 responsible for the complete depolymerization of gellan (1999), Arch. Biochem. Biophys., 368, 56-60.
[Westlake 1963] Westlake, D.W.S. Microbial degradation of quercitrin (1963), Can. J. Microbiol., 9, 211-220.
[Hashimoto 2003] Hashimoto, W.; Miyake, O.; Nankai, H.; Murata, K. Molecular identification of an alpha-L-rhamnosidase from Bacillus sp strain GL1 as an enzyme involved in complete metabolism of gellan (2003), Arch. Biochem. Biophys., 415, 235-244.
[Yanai 2000] Yanai, T.; Sato, M. Purification and characterization of an alpha-L-rhamnosidase from Pichia angusta X349 (2000), Biosci. Biotechnol. Biochem., 64, 2179-2185.
[Manzanares 2000] Manzanares, P.; Orejas, M.; Ibanez, E.; Valles, S.; Ramon, D. Purification and characterization of an alpha-L-rhamnosidase from Aspergillus nidulans (2000), Lett. Appl. Microbiol., 31, 198-202.
[Scaroni 2002] Scaroni, E.; Cuevas, C.; Carrillo, L.; Ellenrieder, G. Hydrolytic properties of crude alpha-L-rhamnosidases produced by several wild strains of mesophilic fungi (2002), Lett. Appl. Microbiol., 34, 461-465.
[Park 2005] Park, S.; Kim, J.; Kim, D. Purification and characterization of quercitrin-hydrolyzing alpha-L-rhamnosidase from Fusobacterium K-60, a human intestinal bacterium (2005), J. Microbiol. Biotechnol., 15, 519-524.
[Yu 2004] Yu, H.; Liu, H.; Zhang, C.; Tan, D.; Lu, M.; Jin, F. Purification and characterization of gypenoside-alpha-L-rhamnosidase hydrolyzing gypenoside-5 into ginsenoside Rd (2004), Process Biochem., 39, 861-867.
[Cui 2006] Cui, Z.; Maruyama, Y.; Mikami, B.; Hashimoto, W.; Murata, K. Crystallization and preliminary crystallographic analysis of the family GH78 alpha-L-rhamnosidase RhaB from Bacillus sp. GL1 (2006), Acta Crystallogr. Sect. F, 62, 646-648.
[Orrillo 2007] Orrillo, A.G.; Ledesma, P.; Delgado, O.D.; Spagna, G.; Breccia, J.D. Cold-active alpha -L-rhamnosidase from psychrotolerant bacteria isolated from a sub-Antarctic ecosystem (2007), Enzyme Microb. Technol., 40, 236-241.
[Cui 2007] Cui, Z.; Maruyama, Y.; Mikami, B.; Hashimoto, W.; Murata, K. Crystal structure of glycoside hydrolase family 78 alpha-L-Rhamnosidase from Bacillus sp. GL1 (2007), J. Mol. Biol., 374, 384-398.
[Koseki 2008] Koseki, T.; Mese, Y.; Nishibori, N.; Masaki, K.; Fujii, T.; Handa, T.; Yamane, Y.; Shiono, Y.; Murayama, T.; Iefuji, H. Characterization of an alpha-L-rhamnosidase from Aspergillus kawachii and its gene (2008), Appl. Microbiol. Biotechnol., 80, 1007-1013.
[Mazzaferro 2008] Mazzaferro, L.S.; Orrillo, G.A.; Ledesma, P.; Breccia, J.D. Dose-dependent significance of monosaccharides on intracellular alpha-L-rhamnosidase activity from Pseudoalteromonas sp. (2008), Biotechnol. Lett., 30, 2147-2150.
[Rojas 2011] Rojas, N.L.; Voget, C.E.; Hours, R.A.; Cavalitto, S.F. Purification and characterization of a novel alkaline alpha-L-rhamnosidase produced by Acrostalagmus luteo albus (2011), J. Ind. Microbiol. Biotechnol., 38, 1515-1522.
[Guillotin 2019] Guillotin, L.; Kim, H.; Traore, Y.; Moreau, P.; Lafite, P.; Coquoin, V.; Nuccio, S.; De Vaumas, R.; Daniellou, R. Biochemical characterization of the alpha-L-rhamnosidase DtRha from Dictyoglomus thermophilum application to the selective derhamnosylation of natural flavonoids (2019), ACS Omega, 4, 1916-1922 .
[Xu 2016] Xu, L.; Liu, X.; Yin, Z.; Liu, Q.; Lu, L.; Xiao, M. Site-directed mutagenesis of alpha-L-rhamnosidase from Alternaria sp. L1 to enhance synthesis yield of reverse hydrolysis ba94 (2016), Appl. Microbiol. Biotechnol., 100, 10385-10394 .
[Kumar 2019] Kumar, D.; Yadav, S.; Yadava, S.; Yadav, K.D.S. An alkali tolerant alpha-L-rhamnosidase from Fusarium moniliforme MTCC-2088 used in de-rhamnosylation of natural glycosides (2019), Bioorg. Chem., 84, 24-31 .
[Li 2018b] Li, L.J.; Wu, Z.Y.; Yu, Y.; Zhang, L.J.; Zhu, Y.B.; Ni, H.; Chen, F. Development and characterization of an alpha-L-rhamnosidase mutant with improved thermostability and a higher efficiency for debittering orange juice (2018), Food Chem., 245, 1070-1078 .
[Li 2018c] Li, L.; Liao, H.; Yang, Y.; Gong, J.; Liu, J.; Jiang, Z.; Zhu, Y.; Xiao, A.; Ni, H. Improving the thermostability by introduction of arginines on the surface of alpha-L-rhamnosidase (r-Rha1) from Aspergillus niger (2018), Int. J. Biol. Macromol., 112, 14-21 .
[Li 2016] Li, L.; Yu, Y.; Zhang, X.; Jiang, Z.; Zhu, Y.; Xiao, A.; Ni, H.; Chen, F. Expression and biochemical characterization of recombinant alpha-L-rhamnosidase r-Rha1 from Aspergillus niger JMU-TS528 (2016), Int. J. Biol. Macromol., 85, 391-399 .
[Lei 2018] Lei, L.; Huang, B.; Liu, A.; Lu, Y.; Zhou, J.; Zhang, J.; Wong, W. Enzymatic production of natural sweetener trilobatin from citrus flavanone naringin using immobilised alpha-L-rhamnosidase as the catalyst (2018), Int. J. Food Sci. Technol., 53, 2097-2103 .
[Li 2019] Li, L.; Gong, J.; Wang, S.; Li, G.; Gao, T.; Jiang, Z.; Cheng, Y.S.; Ni, H.; Li, Q. Heterologous expression and characterization of a new clade of Aspergillus alpha-L-rhamnosidase suitable for citrus juice processing (2019), J. Agric. Food Chem., 67, 2926-2935 .